Organism: Pseudomonas aeruginosa PAO1
Location: Unknown
General function: generation of precursor metabolites and energy, carbon utilization, cellular catabolic process, carbohydrate metabolic process
Specific function: glucokinase activity, kinase activity

Protein: gluconokinase gluconate kinase (PA2321); also called gntV; gntK; gnuK